USP5: pathway-derived functional interactions
Reactome functional interaction network. Organism: Homo sapiens.

- USP5 acts on [catalysis, same complex] UBB, UBC.
- USP5 is functionally linked, without direction, to [same complex] RPS27A, UBA52.